AT1G10900, 1-phosphatidylinositol-4-phosphate 5-kinase (Arabidopsis thaliana)
============================================================

Lipid-related gene in the LIPID MAPS Proteome Database (LMP010804). Gene ID 837633. UniProt Q9SUI2.

Synonyms: T19D16.18; T19D16_18
Alternate names: 1-phosphatidylinositol-4-phosphate 5-kinase
EC Number: 2.7.1.68
Catalytic Activity: ATP + 1-phosphatidyl-1D-myo-inositol 4- phosphate = ADP + 1-phosphatidyl-1D-myo-inositol 4,5-bisphosphate.
Similarity: Contains 1 PIPK domain. {ECO:0000255 PROSITE- ProRule:PRU00781}.
Similarity: Contains 8 MORN repeats. {ECO:0000305}.
KEGG pathways: Endocytosis; Inositol phosphate metabolism; Metabolic pathways
GO function: 1-phosphatidylinositol-4-phosphate 5-kinase activity (IEA); ATP binding (IEA)
GO component: plasma membrane (IDA)
Domains: MORN motif; Phosphatidylinositol-4-phosphate 5-kinase; Phosphatidylinositol-4-phosphate 5-kinase, C-terminal; Phosphatidylinositol-4-phosphate 5-kinase, N-terminal domain; Phosphatidylinositol-4-phosphate 5-kinase, core; Phosphatidylinositol-4-phosphate 5-kinase, core, subgroup; Phosphatidylinositol-4-phosphate 5-kinase, plant